Organism: Homo sapiens

Regulation collected from pathway and interaction resources:
1. [this gene product] ([this gene product]) acts on [this gene product] [CellChatDB; PMID 32694982, 35253643]

Intercellular roles and location: adhesion, cell adhesion, cell surface, cell surface ligand, extracellular, plasma membrane, plasma membrane transmembrane, receptor, transmembrane, transmembrane predicted

Target: PCDHB6
Identifier: Q9Y5E3
Protein name: Protocadherin beta-6